BET1 (blocked early in transport 1 homolog (S. cerevisiae))
Signalling relations curated in SPIKE. Organism: Homo sapiens.

- Upstream: NF-Y activates (+) BET1 by transcription regulation [Testa 2005, PMID 15647281]
- Interacts with: USHBP1 (IP) [PMID 16713569]; COPB1 (IP) [PMID 16713569]